biochanin A
Rattus norvegicus, Comparative Toxicogenomics Database, MeSH C004541

Biochanin A results in increased expression of mRNA:
- Sult1a1, Sult1e1, Sult2a1 (PMID 20391625)
- Esr2, Pgr (PMID 34848279)

Biochanin A results in decreased expression of protein:
- Esr1, Esr2 (PMID 34848279)
- Vcam1 (PMID 16223672)

Biochanin A results in increased expression of protein:
- Sult1a1, Sult1e1, Sult2a1 (PMID 20391625)

Biochanin A binds to protein:
- Ahr (PMID 16903077)
- Esr2 (PMID 19913605)

Biochanin A results in decreased activity of protein:
- Cyp1a2 (PMID 26278343)
- SLCO1B1 (PMID 32259555)

Biochanin A results in decreased expression of mRNA:
- P2ry14 (PMID 34848279)

Interactions in context:
- [Fulvestrant co-treated with biochanin A] results in decreased expression of ESR1 protein (PMID 34848279)
- [Fulvestrant co-treated with biochanin A] results in increased expression of ESR1 mRNA (PMID 34848279)
- [Fulvestrant co-treated with biochanin A] results in increased expression of ESR2 mRNA (PMID 34848279)
- Fulvestrant inhibits the reaction [biochanin A results in decreased expression of ESR2 protein] (PMID 34848279)
- [Fulvestrant co-treated with biochanin A] results in decreased expression of IGF1 mRNA (PMID 34848279)
- Fulvestrant inhibits the reaction [biochanin A results in decreased expression of P2RY14 mRNA] (PMID 34848279)
- Fulvestrant inhibits the reaction [biochanin A results in increased expression of PGR mRNA] (PMID 34848279)
- [biochanin A results in decreased activity of SLC16A1 protein] which results in decreased uptake of Sodium Oxybate (PMID 17108059)
- [biochanin A results in decreased activity of SLCO1B1 protein] which results in decreased uptake of Bosentan (PMID 32259555)
- [biochanin A results in decreased activity of SLCO1B1 protein] which results in decreased uptake of Methotrexate (PMID 32259555)
- biochanin A inhibits the reaction [TNF protein results in increased expression of VCAM1 protein] (PMID 16735947)
- Fulvestrant inhibits the reaction [biochanin A results in decreased expression of VCAM1 protein] (PMID 16223672)

Effects on cell and tissue processes:
- biochanin A results in decreased cAMP-dependent protein kinase activity, in Liver (PMID 9115691)
- biochanin A results in decreased proton-transporting ATPase activity, rotational mechanism, in Brain, Mitochondria (PMID 10882397)
